Pathway figure: Roles of related miRNAs during the phases of autophagy
Paper: The Emerging Roles of Autophagy-Related MicroRNAs in Cancer. Chan Shan, et al. Int J Biol Sci. 2021;17(1):134-150. PMC7757044, F1
Automatic matches of the figure's words to Homo sapiens gene names (unchecked): ATG7, ATG12, ATG5, MIR630, ATG10, UVRAG, MIR7-3HG, AMBRA1, ATG3, LAMP2, MTOR, ULK1, ULK2, ATG13, ATG101, VAMP7, VAMP8, STX17, SIRT1

Caption: The roles of related miRNAs during the phases of autophagy. The core proteins regulated by miRNAs are shown in the schematic diagram. (A) Under some intracellular stress, such as hypoxia or starvation, autophagy is inducted by mTOR inactivation and activation of the downstream ULK1 complex. (B) Vesicle nucleation is driven by phosphorylation and activation of the Beclin 1/Vps34 complex. PI3P produced by the Beclin 1/Vps34 pathway recruits DFCP1 to provide a framework for membrane expansion. (C) During the membrane expansion step, two types of ubiquitin-like conjugation systems (the ATG5-ATG12 complex conjugated with ATG16L1, and LC3 conjugated with PE) are involved in the elongation and formation of autophagosomes. (D) The last crucial step is the fusion of autophagosomes with lysosomes to form autolysosomes for biomacromolecule degradation and recycling. GTPases, UVRAG, SNARE and other proteins are reported to be implicated in the fusion process.
